EC 2.1.1.67: thiopurine S-methyltransferase (BRENDA) (part 3 of 4)
Reaction: S-adenosyl-L-methionine + a thiopurine = S-adenosyl-L-homocysteine + a thiopurine S-methylether

Fargher, E.A.; Tricker, K.; Newman, W.; Elliott, R.; Roberts, S.A.; Shaffer, J.L.; Bruce, I.; Payne, K. Current use of pharmacogenetic testing: a national survey of thiopurine methyltransferase testing prior to azathioprine prescription (2007), J. Clin. Pharm. Ther., 32, 187-195.
Organisms: Homo sapiens
Natural substrates and products: S-adenosyl-L-methionine + a thiopurine -> S-adenosyl-L-homocysteine + a thiopurine S-methylether
Substrates and products: S-adenosyl-L-methionine + 6-mercaptopurine -> S-adenosyl-L-homocysteine + 6-methylmercaptopurine; S-adenosyl-L-methionine + azathioprine -> S-adenosyl-L-homocysteine + 6-methylmercaptopurine + ?
Application: medicine (thiopurine methyltransferase is a genetically moderated key enzyme involved in the metabolism of azathioprine that can be used to stratify individuals into different levels of risk of developing neutropaenia)
Names used: thiopurine methyltransferase; TPMT

Fakhoury, M.; Andreu-Gallien, J.; Mahr, A.; Medard, Y.; Azougagh, S.; Vilmer, E.; Jacqz-Aigrain, E. Should TPMT genotype and activity be used to monitor 6-mercaptopurine treatment in children with acute lymphoblastic leukaemia? (2007), J. Clin. Pharm. Ther., 32, 633-639.
Organisms: Homo sapiens
Natural substrates and products: S-adenosyl-L-methionine + a thiopurine -> S-adenosyl-L-homocysteine + a thiopurine S-methylether
Substrates and products: S-adenosyl-L-methionine + 6-mercaptopurine -> S-adenosyl-L-homocysteine + 6-methylmercaptopurine
Localisation: cytosol
Source tissue: blood; erythrocyte
pH optimum: 7.5 (TPMT activity assay)
Temperature optimum: 37 °C (TPMT activity assay)
Application: medicine (genotyping at diagnosis identifies patients with a homozygous mutant TPMT and may prevent severe and life-threatening toxicity, ALL treatment monitoring should preferentially be based on repeated determinations of intracellular active metabolites, 6-TGN, and methylated metabolites)
Names used: thiopurine S-methyltransferase; TPMT

Hoover, S.; Striker, R. Thiopurines inhibit bovine viral diarrhea virus production in a thiopurine methyltransferase-dependent manner (2008), J. Gen. Virol., 89, 1000-1009.
Organisms: Bos taurus, Homo sapiens
Substrates and products: S-adenosyl-L-methionine + 6-mercaptopurine -> S-adenosyl-L-homocysteine + 6-methylmercaptopurine [Homo sapiens, Bos taurus]; S-adenosyl-L-methionine + 6-thioinosine -> S-adenosyl-L-homocysteine + 6-methylmercaptopurine riboside [Homo sapiens, Bos taurus]; S-adenosyl-L-methionine + azathioprine -> S-adenosyl-L-homocysteine + 6-methylmercaptopurine + ? (azathioprine is converted via a non-enzymatic reaction to mercaptopurine, which is subsequently metabolized through TPMT) [Homo sapiens, Bos taurus]
Source tissue: Huh-7 cell [Homo sapiens]; MDBK cell [Bos taurus]
Application: medicine (the goal is to determine which metabolite of azathioprine has the most antiviral activity and to gain a better understanding of how this compound may act in vitro) [Homo sapiens, Bos taurus]
Names used: thiopurine methyltransferase [Homo sapiens, Bos taurus]; TPMT [Homo sapiens, Bos taurus]

Rutherford, K.; Daggett, V. Four human thiopurine s-methyltransferase alleles severely affect protein structure and dynamics (2008), J. Mol. Biol., 379, 803-814.
Organisms: Homo sapiens
Natural substrates and products: S-adenosyl-L-methionine + a thiopurine -> S-adenosyl-L-homocysteine + a thiopurine S-methylether
Substrates and products: S-adenosyl-L-methionine + 6-mercaptopurine -> S-adenosyl-L-homocysteine + 6-methylmercaptopurine; S-adenosyl-L-methionine + 6-thioguanine -> S-adenosyl-L-homocysteine + 6-methylthioguanine; S-adenosyl-L-methionine + azathioprine -> S-adenosyl-L-homocysteine + 6-methylmercaptopurine + ? (azathioprine is converted via a non-enzymatic reaction to mercaptopurine, which is subsequently metabolized through TPMT)
Variants: A154T (polymorphism TPMT*3B); A154T/Y240C (polymorphism TPMT*3A); A80P (polymorphism TPMT*2); Y240C (polymorphism TPMT*3C)
Subunits: monomer
Names used: thiopurine S-methyltransferase; TPMT

Chowdhury, J.; Kagiala, G.V.; Pushpakom, S.; Lauzon, J.; Makin, A.; Atrazhev, A.; Stickel, A.; Newman, W.G.; Backhouse, C.J.; Pilarski, L.M. Microfluidic platform for single nucleotide polymorphism genotyping of the thiopurine S-methyltransferase gene to evaluate risk for adverse drug events (2007), J. Mol. Diagn., 9, 521-529.
Organisms: Homo sapiens
Source tissue: blood
Variants: A154T/Y240C (polymorphism TPMT*3A); A80P (polymorphism TPMT*2); Y240C (polymorphism TPMT*3C)
Application: diagnostics (the chip-based miniaturization provides a clinically feasible genotyping platform for one-at-a-time testing)
Names used: thiopurine S-methyltransferase; TPMT

Tamori, A.; Shinzaki, M.; Kosaka, S.; Hayashi, T.; Iwai, S.; Enomoto, M.; Habu, D.; Sakaguchi, H.; Kawada, N.; Hino, M.; Shiomi, S.; Nishiguchi, S. Thiopurine S-methyltransferase gene polymorphism in Japanese patients with autoimmune liver diseases (2007), Liver Int., 27, 95-100.
Organisms: Homo sapiens
Natural substrates and products: S-adenosyl-L-methionine + a thiopurine -> S-adenosyl-L-homocysteine + a thiopurine S-methylether
Substrates and products: S-adenosyl-L-methionine + 6-mercaptopurine -> S-adenosyl-L-homocysteine + 6-methylmercaptopurine; S-adenosyl-L-methionine + azathioprine -> S-adenosyl-L-homocysteine + 6-methylmercaptopurine + ? (azathioprine is converted via a non-enzymatic reaction to mercaptopurine, which is subsequently metabolized through TPMT)
Variants: TPMT*2 (polymorphism, single nucleotide substitution, G238C at codon 80); TPMT*3A (polymorphism, single nucleotide substitutions, G460A at codon 154 and A719G at codon 240); TPMT*3B (polymorphism, single nucleotide substitution, G460A at codon 154); TPMT*3C (polymorphism, single nucleotide substitution, A719G at codon 240)
Application: diagnostics (thiopurine S-methyltransferase genotypes or phenotypes may be a predictive factor for azathioprine-induced toxicities)
Names used: thiopurine S-methyltransferase; TPMT

Taja-Chayeb, L.; Vidal-Millan, S.; Gutierrez, O.; Ostrosky-Wegman, P.; Duenas-Gonzalez, A.; Candelaria, M. Thiopurine S-methyltransferase gene (TMPT) polymorphisms in a Mexican population of healthy individuals and leukemic patients (2008), Med. Oncol., 25, 56-62.
Organisms: Homo sapiens
Natural substrates and products: S-adenosyl-L-methionine + a thiopurine -> S-adenosyl-L-homocysteine + a thiopurine S-methylether
Substrates and products: S-adenosyl-L-methionine + 6-mercaptopurine -> ?; S-adenosyl-L-methionine + 6-thioguanine -> ?; S-adenosyl-L-methionine + azathioprine -> ?
Localisation: cytosol
Source tissue: leukocyte (peripheral blood leukocytes)
Variants: A154Y (thiopurine S-methyltransferase polymorphism, G to A transition at position 460); A80P (thiopurine S-methyltransferase polymorphism, G to C transition at position 238); Y240C (thiopurine S-methyltransferase polymorphism, A to G transition at position 719)
Application: medicine (polymorphisms at the thiopurine S-methyltransferase coding gene determine enzyme activity and consequently, the development of toxicity secondary to thiopurines)
Names used: thiopurine S-methyltransferase; TMPT

Slanar, O.; Bortlik, M.; Buzkova, H.; Donoval, R.; Pechandova, K.; Sebesta, I.; Lukas, M.; Perlik, F. Polymorphisms of the TPMT gene in the Czech healthy population and patients with inflammatory bowel disease (2008), Nucleosides Nucleotides Nucleic Acids, 27, 835-838.
Organisms: Homo sapiens
Substrates and products: S-adenosyl-L-methionine + 6-mercaptopurine -> S-adenosyl-L-homocysteine + 6-methylmercaptopurine (inactivation); S-adenosyl-L-methionine + 6-mercaptopurine nucleoside -> S-adenosyl-L-homocysteine + 6-methylmercaptopurine nucleoside (inactivation)
Localisation: cytosol
Source tissue: peripheral blood
Variants: more than 20 variant alleles leading to deficient methylation phenotype have been described, four of them, TPMT*2, TPMT*3A, TPMT*3B and TPMT*3C, account for 80-95% of low activity alleles in various populations
Application: medicine (genetic variation in thiopurine S-methyltransferase is a major factor for wide variation in the metabolism and safety of thiopurine drugs)
Names used: thiopurine S-methyltransferase; TMPT

Lindqvist, M.; Skoglund, K.; Karlgren, A.; Soederkvist, P.; Peterson, C.; Kidhall, I.; Almer, S. Explaining TPMT genotype/phenotype discrepancy by haplotyping of TPMT*3A and identification of a novel sequence variant, TPMT*23 (2007), Pharmacogenet. Genomics, 17, 891-895.
Organisms: Homo sapiens
Natural substrates and products: S-adenosyl-L-methionine + a thiopurine -> S-adenosyl-L-homocysteine + a thiopurine S-methylether
Substrates and products: S-adenosyl-L-methionine + 6-mercaptopurine -> S-adenosyl-L-homocysteine + 6-methylmercaptopurine; S-adenosyl-L-methionine + 6-thioguanine -> S-adenosyl-L-homocysteine + 6-methylthioguanine; S-adenosyl-L-methionine + azathioprine -> S-adenosyl-L-homocysteine + 6-methylmercaptopurine + ? (azathioprine is converted via a non-enzymatic reaction to mercaptopurine, which is subsequently metabolized through TPMT)
Source tissue: blood; erythrocyte
Variants: TPMT*23 (polymorphism, single nucleotide substitution, C500G); TPMT*3A (polymorphism, single nucleotide substitutions, G460A and A719G)
Cloning: for cloning of the TPMT fragment the TOPO TA cloning kit is used
Application: medicine (individuals with decreased TPMT activity are at great risk for adverse reactions if treated with conventional thiopurine doses)
Names used: thiopurine methyltransferase; TPMT

Roberts, R.L.; Gearry, R.B.; Bland, M.V.; Sies, C.W.; George, P.M.; Burt, M.; Marinaki, A.M.; Arenas, M.; Barclay, M.L.; Kennedy, M.A. Trinucleotide repeat variants in the promoter of the thiopurine S-methyltransferase gene of patients exhibiting ultra-high enzyme activity (2008), Pharmacogenet. Genomics, 18, 434-438.
Organisms: Homo sapiens
Natural substrates and products: S-adenosyl-L-methionine + a thiopurine -> S-adenosyl-L-homocysteine + a thiopurine S-methylether
Substrates and products: S-adenosyl-L-methionine + 6-mercaptopurine -> S-adenosyl-L-homocysteine + 6-methylmercaptopurine; S-adenosyl-L-methionine + azathioprine -> S-adenosyl-L-homocysteine + 6-methylmercaptopurine + ? (azathioprine is converted via a non-enzymatic reaction to mercaptopurine, which is subsequently metabolized through TPMT)
Localisation: cytosol
Source tissue: erythrocyte
Cloning: to assess the functional effect of the trinucleotide repeat variants in the promoter, the wild-type and variant TPMT promoters are amplified and cloned into the promoter-less pGL3-Basic vector
Names used: thiopurine S-methyltransferase; TPMT

Ujiie, S.; Sasaki, T.; Mizugaki, M.; Ishikawa, M.; Hiratsuka, M. Functional characterization of 23 allelic variants of thiopurine S-methyltransferase gene (TPMT*2 - *24) (2008), Pharmacogenet. Genomics, 18, 887-893.
Organisms: Homo sapiens
Natural substrates and products: S-adenosyl-L-methionine + a thiopurine -> S-adenosyl-L-homocysteine + a thiopurine S-methylether
Substrates and products: S-adenosyl-L-methionine + 6-mercaptopurine -> S-adenosyl-L-homocysteine + 6-methylmercaptopurine; S-adenosyl-L-methionine + 6-thioguanine -> S-adenosyl-L-homocysteine + 6-methylthioguanine; S-adenosyl-L-methionine + 6-thioguanine monophosphate -> S-adenosyl-L-homocysteine + 6-methylthioguanine monophosphate; S-adenosyl-L-methionine + 6-thioinosine monophosphate -> S-adenosyl-L-homocysteine + 6-methylthioinosine monophosphate
KM: 0.056 mM for 6-thioguanine (mutant R215H, variant TPMT*8); 0.076 mM for 6-thioguanine (mutant K119T, variant TPMT*9); 0.08 mM for 6-thioguanine (wild-type, variant TPMT*1); 0.098 mM for 6-thioguanine (mutant A167G, variant TPMT*23); 0.125 mM for 6-thioguanine (mutant G144R, variant TPMT*10); 0.127 mM for 6-thioguanine (mutant S125L, variant TPMT*12); 0.151 mM for 6-thioguanine (mutant A80P, variant TPMT*2); 0.156 mM for 6-thioguanine (mutant Y240C, variant TPMT*3C); 0.186 mM for 6-thioguanine (mutant K122T, variant TPMT*19); 0.353 mM for 6-thioguanine (mutant K238E, variant TPMT*20); 0.485 mM for 6-thioguanine (mutant Y180F, variant TPMT*6); 0.55 mM for 6-thioguanine (mutant E28V, variant TPMT*13); 0.6 mM for 6-thioguanine (mutant R163H, variant TPMT*16); 1.027 mM for 6-thioguanine (mutant H227Q, variant TPMT*7); 1.094 mM for 6-thioguanine (mutant G36S, variant TPMT*24); 1.267 mM for 6-thioguanine (mutant Q42E, variant TPMT*17); 1.45 mM for 6-thioguanine (mutant C132Y, variant TPMT*11)
Variants: A154T (variant TPMT*3B); A154T/Y240C (variant TPMT*3A); A167G (variant TPMT*23); A80P (variant TPMT*2); C132Y (variant TPMT*11); E28V (variant TPMT*13); G144R (variant TPMT*10); G36S (variant TPMT*24); G71R (variant TPMT*18); H227Q (variant TPMT*7); K119T (variant TPMT*9); K122T (variant TPMT*19); K238E (variant TPMT*20); L49S (variant TPMT*5); L69V (variant TPMT*21); M1V (variant TPMT*14); Q42E (variant TPMT*17); R163H (variant TPMT*16); R163P (variant TPMT*22); R215H (variant TPMT*8); S125L (variant TPMT*12); Y180F (variant TPMT*6); Y240C (variant TPMT*3C)
pH optimum: 7.4 (enzyme assay of thiopurine S-methyltransferase activity in COS-7 cells)
Temperature optimum: 37 °C (enzyme assay of thiopurine S-methyltransferase activity in COS-7 cells)
Cloning: into the pCR2.1-TOPO vector, used as a template to generate point mutations, the variants are sequenced and cloned into the mammalian expression vector pCMV6-XL5, into the pENTR/D-TOPO vector and subsequently into the pcDNA-DEST40 vector
Application: medicine (thiopurine S-methyltransferase is an enzyme responsible for the detoxification of the widely used thiopurine drugs)
Names used: thiopurine S-methyltransferase; TPMT

Cooper, S.C.; Ford, L.T.; Berg, J.D.; Lewis, M.J. Ethnic variation of thiopurine S-methyltransferase activity: a large, prospective population study (2008), Pharmacogenomics, 9, 303-309.
Organisms: Homo sapiens
Natural substrates and products: S-adenosyl-L-methionine + a thiopurine -> S-adenosyl-L-homocysteine + a thiopurine S-methylether
Substrates and products: S-adenosyl-L-methionine + 6-mercaptopurine -> S-adenosyl-L-homocysteine + 6-methylmercaptopurine; S-adenosyl-L-methionine + azathioprine -> S-adenosyl-L-homocysteine + 6-methylmercaptopurine + ? (azathioprine is converted via a non-enzymatic reaction to mercaptopurine, which is subsequently metabolized through TPMT)
Source tissue: blood; erythrocyte
Application: medicine (the use of azothioprine and mercaptopurine is limited by toxicity, especially myelosuppression, which is related to activity of the enzyme thiopurine S-methyltransferase)
Names used: thiopurine S-methyltransferase; TPMT

Chrzanowska, M.; Kurzawski, M.; Dro?dzik, M.; Mazik, M.; Oko, A.; Czekalski, S. Thiopurine S-methyltransferase phenotype-genotype correlation in hemodialyzed patients (2006), Pharmacol. Rep., 58, 973-978.
Organisms: Homo sapiens
Natural substrates and products: S-adenosyl-L-methionine + a thiopurine -> S-adenosyl-L-homocysteine + a thiopurine S-methylether
Substrates and products: S-adenosyl-L-methionine + 6-mercaptopurine -> S-adenosyl-L-homocysteine + 6-methylmercaptopurine; S-adenosyl-L-methionine + 6-thioguanine -> S-adenosyl-L-homocysteine + 6-methylthioguanine; S-adenosyl-L-methionine + azathioprine -> ?
Specific activity: activity of TPMT in nmol of the formed 6-mMP/g Hb/h, dialyzed patients, total 30.6, females 30.1, males 31.7, control group, total 28.4, females 28.4, males 28.7
Localisation: cytosol
Source tissue: blood; erythrocyte
Variants: A154T (variant TPMT*3B); A80P (variant TPMT*2); Y240C (variant TPMT*3C)
Application: medicine (patients carrying a variant genotype have low TPMT activity and produce elevated levels of 6-thioguanine nucleotides in their red blood cells, 6-TGN accumulation may result in azathioprine-induced bone marrow myelosuppression in the course of treatment with the drug in a standard dosage regimen in patients following renal transplantation)
Names used: thiopurine S-methyltransferase; TPMT

Dilger, K.; Schaeffeler, E.; Lukas, M.; Strauch, U.; Herfarth, H.; Mueller, R.; Schwab, M. Monitoring of thiopurine methyltransferase activity in postsurgical patients with Crohns disease during 1 year of treatment with azathioprine or mesalazine (2007), Ther. Drug Monit., 29, 1-5.
Organisms: Homo sapiens
Natural substrates and products: S-adenosyl-L-methionine + a thiopurine -> S-adenosyl-L-homocysteine + a thiopurine S-methylether
Substrates and products: S-adenosyl-L-methionine + 6-mercaptopurine -> S-adenosyl-L-homocysteine + 6-methylmercaptopurine; S-adenosyl-L-methionine + 6-thioguanine -> S-adenosyl-L-homocysteine + 6-methylthioguanine; S-adenosyl-L-methionine + azathioprine -> S-adenosyl-L-homocysteine + 6-methylmercaptopurine + ? (azathioprine is converted via a non-enzymatic reaction to mercaptopurine, which is subsequently metabolized through TPMT)
Inhibitors (-): mesalazine
Specific activity: thiopurine methyltransferase levels above 23 nmol 6-methylthioguanine/g Hb per h indicates normal enzyme activity
Source tissue: blood; erythrocyte
Variants: TPMT*2 (polymorphism, single nucleotide substitution G238C); TPMT*3A (polymorphism, single nucleotide substitutions G460A and A719G); TPMT*3B (polymorphism, single nucleotide substitution G460A); TPMT*3C (polymorphism, single nucleotide substitution A719G)
Application: medicine (evaluation of a possible long-term effect of mesalazine or azathioprine on thiopurine methyltransferase activity is of particular clinical importance because both drugs can to be given for several years in inflammatory bowel disease)
Names used: thiopurine methyltransferase; TPMT

de Boer, N.K.; van Bodegraven, A.A.; de Graaf, P.; van der Hulst, R.W.; Zoetekouw, L.; van Kuilenburg, A.B. Paradoxical elevated thiopurine S-methyltransferase activity after pancytopenia during azathioprine therapy: potential influence of red blood cell age (2008), Ther. Drug Monit., 30, 390-393.
Organisms: Homo sapiens
Natural substrates and products: S-adenosyl-L-methionine + a thiopurine -> S-adenosyl-L-homocysteine + a thiopurine S-methylether
Substrates and products: S-adenosyl-L-methionine + 6-mercaptopurine -> S-adenosyl-L-homocysteine + 6-methylmercaptopurine; S-adenosyl-L-methionine + 6-thioinosine-monophosphate -> S-adenosyl-L-homocysteine + 6-methylmercaptopurine-ribonucleotide (product: consisting of 6-methyl-thioinosine-monophosphate, -diphosphate and triphosphate); S-adenosyl-L-methionine + azathioprine -> S-adenosyl-L-homocysteine + 6-methylmercaptopurine + ? (azathioprine is converted via a non-enzymatic reaction to mercaptopurine, which is subsequently metabolized through TPMT)
Specific activity: 0.00000716 µmol/min/mg (TMPT reference activity after recovery of the bone marrow suppression); 0.00003033 µmol/min/mg (elevated TPMT activity during the recovery phase of a bone marrow suppression, following the pancytopenic period)
Source tissue: blood; erythrocyte
pH optimum: 7.5 (TPMT activity assay)
Application: medicine (the remarkable change in enzyme activity of TPMT may be explained by differences in the age of red blood cells, as younger erythrocytes have a higher TPMT activity)
Names used: thiopurine S-methyltransferase; TPMT

Alvarez Beltran, M.; Infante Pina, D.; Tormo Carnice, R.; Segarra Canton, O.; Redecillas Ferreiro, S. Optimising azathioprine treatment: determination of thiopurine methyltransferase activity and thiopurine metabolites (2009), An. Pediatr. (Barc. ), 70, 126-131.
Organisms: Homo sapiens
Substrates and products: S-adenosyl-L-methionine + 6-thiopurine -> S-adenosyl-L-homocysteine + 6-methylthiopurine
Application: medicine (determination of TPMT and monitoring of thiopurine metabolites allows azathioprine treatment to be optimised)
Names used: thiopurine methyltransferase; TPMT

el-Azhary, R.A.; Farmer, S.A.; Drage, L.A.; Rogers, R.S.; McEvoy, M.T.; Davis, M.D.; Bridges, A.G.; Gibson, L.E. Thioguanine nucleotides and thiopurine methyltransferase in immunobullous diseases: optimal levels as adjunctive tools for azathioprine monitoring (2009), Arch. Dermatol., 145, 644-652.
Organisms: Homo sapiens
Substrates and products: S-adenosyl-L-methionine + 6-thioguanine -> S-adenosyl-L-homocysteine + 6-methylthioguanine
Expression: up-regulated (longitudinal induction of thiopurine methyltransferase activity is observed during 6-thioguanine treatment)
Source tissue: blood
Application: medicine (induction of thiopurine methyltransferase is associated with recalcitrant disease)
Names used: thiopurine methyltransferase; TPMT

Milek, M.; Karas Kuzelicki, N.; Smid, A.; Mlinaric-Rascan, I. S-adenosylmethionine regulates thiopurine methyltransferase activity and decreases 6-mercaptopurine cytotoxicity in MOLT lymphoblasts (2009), Biochem. Pharmacol., 77, 1845-1853.
Organisms: Homo sapiens
Substrates and products: S-adenosyl-L-methionine + 6-mercaptopurine -> S-adenosyl-L-homocysteine + 6-methylmercaptopurine; S-adenosyl-L-methionine + thioinosine monophosphate -> S-adenosyl-L-homocysteine + methylthioinosine monophosphate
Activators (+): S-adenosyl-L-methionine (S-adenosyl-L-methionine acts as a positive modulator of TPMT activity, the effect of S-adenosyl-L-methionine appears to be restricted to protein stabilisation rather than an increase of TPMT expression)
Inhibitors (-): 6-Mercaptopurine (TPMT activity and protein levels are diminished in cells incubated with 6-mercaptopurine)
Source tissue: lymphoblast; MOLT cell
Names used: thiopurine methyltransferase; TPMT

Feng, Q.; Vannaprasaht, S.; Peng, Y.; Angsuthum, S.; Avihingsanon, Y.; Yee, V.C.; Tassaneeyakul, W.; Weinshilboum, R.M. Thiopurine S-methyltransferase pharmacogenetics: Functional characterization of a novel rapidly degraded variant allozyme (2009), Biochem. Pharmacol., 79, 1053-1061.
Organisms: Homo sapiens
Protein: TPMT (P51580)
Substrates and products: S-adenosyl-L-methionine + 6-mercaptopurine -> S-adenosyl-L-homocysteine + 6-methylmercaptopurine
Source tissue: erythrocyte
Variants: Y107D (the mutant shows less than 10% activity compared to the wild type enzyme, the variant allozyme shows a striking decrease in both immunoreactive protein level and enzyme activity after transient expression in COS-1 cells, the mutant is less stable than the wild type TPMT allozyme)
Cloning: expressed in COS-1 cells
Names used: TPMT

Kham, S.K.; Soh, C.K.; Aw, D.C.; Yeoh, A.E. TPMT*26 (208F-->L), a novel mutation detected in a Chinese (2009), Br. J. Clin. Pharmacol., 68, 120-123.
Organisms: Homo sapiens
Source tissue: erythrocyte
Variants: F208L (the mutation is associated with a decrease in enzyme activity)
Names used: thiopurine methyltransferase; TPMT

Tsui, N. Multiple thiopurine S-methyltransferase variation detection: A step toward personalized medicine (2008), Clin. Chem., 54, 1598-1599.
Organisms: Homo sapiens
Names used: TPMT

Schaeffeler, E.; Zanger, U.M.; Eichelbaum, M.; Asante-Poku, S.; Shin, J.G.; Schwab, M. Highly multiplexed genotyping of thiopurine S-methyltransferase variants using MALD-TOF mass spectrometry: reliable genotyping in different ethnic groups (2008), Clin. Chem., 54, 1637-1647.
Organisms: Homo sapiens
Source tissue: blood
Variants: A154T (the mutation affects TMPT activity); A167G (the mutation affects TMPT activity); A180P (the mutation affects TMPT activity); C132Y (the mutation affects TMPT activity); E28V (the mutation affects TMPT activity); E98X (the mutation affects TMPT activity); G144R (the mutation affects TMPT activity); G71R (the mutation affects TMPT activity); H227Q (the mutation affects TMPT activity); K119T (the mutation affects TMPT activity); K238E (the mutation affects TMPT activity); L49S (the mutation affects TMPT activity); L69V (the mutation affects TMPT activity); M1V (the mutation affects TMPT activity); Q42E (the mutation affects TMPT activity); R163H (the mutation affects TMPT activity); R163P (the mutation affects TMPT activity); R215H (the mutation affects TMPT activity); S125L (the mutation affects TMPT activity); Y180F (the mutation affects TMPT activity); Y240C (the mutation affects TMPT activity)
Names used: thiopurine methyltransferase; TPMT

Vestergaard, T.; Bygum, A. An audit of thiopurine methyltransferase genotyping and phenotyping before intended azathioprine treatment for dermatological conditions (2010), Clin. Exp. Dermatol., 35, 140-144.
Organisms: Homo sapiens
Source tissue: blood
Names used: thiopurine methyltransferase; TPMT

Gisbert, J. Role of monitoring thiopurine methyltransferase (TPMT) activity in the individualized therapy with azathioprine or 6-mercaptopurine (2008), Curr. Pharmacogenomics Person. Med., 6, 33-44.
Organisms: Homo sapiens
Natural substrates and products: S-adenosyl-L-methionine + 6-mercaptopurine -> S-adenosyl-L-homocysteine + 6-methylmercaptopurine
Inhibitors (-): 5-Aminosalicylate; sulfasalazine
Expression: up-regulated (azathioprine therapy can raise TPMT activity)
Source tissue: erythrocyte
Names used: thiopurine methyltransferase; TPMT

Egle, R.; Milek, M.; Mlinaric-Rascan, I.; Fahr, A.; Kristl, J. A novel gene delivery system for stable transfection of thiopurine-S-methyltransferase gene in versatile cell types (2008), Eur. J. Pharm. Biopharm., 69, 23-30.
Organisms: Homo sapiens
Substrates and products: S-adenosyl-L-methionine + 6-thioguanine -> S-adenosyl-L-homocysteine + 6-methylthioguanine
Source tissue: colon carcinoma cell
Cloning: enhanced green fluorescent protein-tagged enzyme is expressed in Escherichia coli, Jurkat, Hep-G2, and HEK-293 cells
Names used: TPMT

Stocco, G.; Crews, K.R.; Evans, W.E. Genetic polymorphism of inosine-triphosphate-pyrophosphatase influences mercaptopurine metabolism and toxicity during treatment of acute lymphoblastic leukemia individualized for thiopurine-S-methyl-transferase status (2010), Expert. Opin. Drug Saf., 9, 23-37.
Organisms: Homo sapiens
Substrates and products: S-adenosyl-L-methionine + mercaptopurine -> S-adenosyl-L-homocysteine + methylmercaptopurine; S-adenosyl-L-methionine + thioinosine monophosphate -> S-adenosyl-L-homocysteine + methylthioinosine monophosphate; S-adenosyl-L-methionine + thioinosine triphosphate -> S-adenosyl-L-homocysteine + methylthioinosine triphosphate
Application: medicine (mercaptopurine dose can be adjusted on the basis of TPMT genotype to mitigate toxicity in pediatric patients with acute lymphoblastic leukemia)
Names used: thiopurine-S-methyl-transferase; TPMT

Cheon, J.H.; Kim, J.H.; Kim, B.Y.; Kim, S.W.; Hong, S.Y.; Eun, C.S.; Hong, S.S.; Byeon, J.S.; Kim, T.I.; Han, D.S.; Yang, S.K.; Lee, K.R.; Kim, W.H. Allele frequency of thiopurine methyltransferase and inosine triphosphate pyrophosphatase gene polymorphisms in Korean patients with inflammatory bowel diseases (2009), Hepatogastroenterology, 56, 421-423.
Organisms: Homo sapiens
Source tissue: blood
Names used: thiopurine methyltransferase; TPMT

Tomkova, J.; Friedecky, D.; Polynkova, A.; Adam, T. Capillary electrophoresis determination of thiopurine methyl transferase activity in erythrocytes (2009), J. Chromatogr. B, 877, 1943-1945.
Organisms: Homo sapiens
Substrates and products: S-adenosyl-L-methionine + 6-mercaptopurine -> S-adenosyl-L-homocysteine + 6-methylmercaptopurine
Expression: down-regulated (decreased activity of TPMT is associated with hematopoietic toxicity after administration of standard doses of 6- mercaptopurine or azathioprine)
Source tissue: erythrocyte
Names used: thiopurine methyl transferase; TPMT

Gonzalez-Del Angel, A.; Bermadez-Lapez, C.; Alcantara-Ortigoza, M.; Vela-Amieva, M.; Castillo-Cruz, R.; Martinez, V.; Torres-Espadola, L. Thiopurine S-methyltransferase (TPMT) genetic polymorphisms in Mexican newborns (2009), J. Clin. Pharm. Ther., 34, 703-708.
Organisms: Homo sapiens
Source tissue: blood
Variants: A154T/Y240C (mutant with reduced activity); A80P (mutant with reduced activity)
Names used: TPMT

Hindorf, U.; Jahed, K.; Bergquist, A.; Verbaan, H.; Prytz, H.; Wallerstedt, S.; Werner, M.; Olsson, R.; Bjoernsson, E.; Peterson, C.; Almer, S.H. Characterisation and utility of thiopurine methyltransferase and thiopurine metabolite measurements in autoimmune hepatitis (2010), J. Hepatol., 52, 106-111.
Organisms: Homo sapiens
Substrates and products: S-adenosyl-L-methionine + thioinosine monophosphate -> S-adenosyl-L-homocysteine + methylthioinosine monophosphate; S-adenosyl-L-methionine + thiopurine -> S-adenosyl-L-homocysteine + methylthiopurine
Source tissue: erythrocyte
Names used: thiopurine methyltransferase; TPMT

Schmiegelow, K.; Forestier, E.; Kristinsson, J.; Soederhaell, S.; Vettenranta, K.; Weinshilboum, R.; Wesenberg, F.; Wesenberg, F. Thiopurine methyltransferase activity is related to the risk of relapse of childhood acute lymphoblastic leukemia: results from the NOPHO ALL-92 study (2009), Leukemia, 23, 557-564.
Organisms: Homo sapiens
Natural substrates and products: S-adenosyl-L-methionine + 6-thiopurine -> S-adenosyl-L-homocysteine + 6-methylthiopurine
Source tissue: erythrocyte
Names used: thiopurine methyltransferase; TPMT

Sheffield, L.J.; Irving, P.; Gupta, A.; Byron, K.; Macrae, F.A.; Phillimore, H.; Dronavalli, M.; Rose, R.; George, P.; Walmsley, T.; Dixon, B.; Poole, S.; Dooley, M.; Sparrow, M. Thiopurine methyltransferase and thiopurine metabolite testing in patients with inflammatory bowel disease who are taking thiopurine drugs (2009), Pharmacogenomics, 10, 1091-1099.
Organisms: Homo sapiens
Substrates and products: S-adenosyl-L-methionine + 6-mercaptopurine -> S-adenosyl-L-homocysteine + 6-methylmercaptopurine; S-adenosyl-L-methionine + 6-thioinosine 5'-monophosphate -> S-adenosyl-L-homocysteine + 6-methylmercaptopurine ribonucleotide
Source tissue: erythrocyte
Names used: thiopurine methyltransferase; TPMT

Karas-Kuzelicki, N.; Mlinaric-Rascan, I. Individualization of thiopurine therapy: thiopurine S-methyltransferase and beyond (2009), Pharmacogenomics, 10, 1309-1322.
Organisms: Homo sapiens
Natural substrates and products: S-adenosyl-L-methionine and sinefungin prevent degradation of TPMT by stabilizing ist native structure
Substrates and products: S-adenosyl-L-methionine + 6-mercaptopurine -> S-adenosyl-L-homocysteine + 6-methylmercaptopurine (TPMT deactivates 6-mercaptopurine by methylation)
Inhibitors (-): low levels of methionine can result in low S-adenosyl-L-methionine levels and consequently decreased TPMT activity
Expression: S-adenosyl-L-methionine has no effect on TPMT mRNA expression; up-regulated (smokers have significantly higher TPMT activity than nonsmokers)
Source tissue: erythrocyte
Variants: A154T (mutant shows decreased TPMT activity); A154T/Y240C (mutant shows decreased TPMT activity); A167G (mutant shows decreased TPMT activity); A80P (mutant shows decreased TPMT activity); C132Y (mutant shows decreased TPMT activity); C212R (mutant shows decreased TPMT activity); E28V (mutant shows decreased TPMT activity); G144R (mutant shows decreased TPMT activity); G36S (mutant shows decreased TPMT activity); G71R (mutant shows decreased TPMT activity); H227Q (mutant shows decreased TPMT activity); K119T (mutant shows decreased TPMT activity); K122T (mutant shows normal TPMT activity); K238E (mutant shows decreased TPMT activity); L49S (mutant shows decreased TPMT activity); L69V (mutant shows decreased TPMT activity); Q42E (mutant shows decreased TPMT activity); R163H (mutant shows decreased TPMT activity); R163P (mutant shows decreased TPMT activity); R215H (mutant shows decreased TPMT activity); S125L (mutant shows decreased TPMT activity); Y180F (mutant shows decreased TPMT activity); Y240C (mutant shows decreased TPMT activity)
Application: medicine (TPMT activity is a good prediction factor for the toxicity and efficacy of the antileukemic thiopurine therapy)
Names used: TPMT

Serpe, L.; Calvo, P.L.; Muntoni, E.; DAntico, S.; Giaccone, M.; Avagnina, A.; Baldi, M.; Barbera, C.; Curti, F.; Pera, A.; Eandi, M.; Zara, G.P.; Canaparo, R. Thiopurine S-methyltransferase pharmacogenetics in a large-scale healthy Italian-Caucasian population: differences in enzyme activity (2009), Pharmacogenomics, 10, 1753-1765.
Organisms: Homo sapiens
Substrates and products: S-adenosyl-L-methionine + 6-mercaptopurine -> S-adenosyl-L-homocysteine + 6-methylmercaptopurine
Expression: up-regulated (TPMT activity is significantly higher in wild type children than in wild type adults (18-68 years), wild type infants from 0.08-5 years has a 9% higher average TPMT activity than the other wild type groups, only in children from 0.08-2 years is the TPMT activity higher in males than in females)
Localisation: cytosol
Source tissue: erythrocyte
Names used: TPMT